2,3,5,6-tetrachlorobiphenyl
Homo sapiens, Comparative Toxicogenomics Database, MeSH C078132

2,3,5,6-tetrachlorobiphenyl analog results in increased activity of protein:
- NR1I3 (PMID 26231822)

2,3,5,6-tetrachlorobiphenyl results in increased activity of protein:
- NR1I3 (PMID 26231822)

Interactions in context:
- 2,3,5,6-tetrachlorobiphenyl inhibits the reaction [Metribolone results in increased activity of AR protein] (PMID 18324785)
